One subsystem of hanpo-GEM, a genome-scale metabolic model of Ogataea polymorpha: 3 reactions and 3 genes.

1. enolase, EC 4.2.1.11
   2-phospho-D-glyceric acid <-> H2O + phosphoenolpyruvate  (cytoplasm)
   Genes: Hanpo2_25347
   Evidence: PMID 7520111
   KEGG R00658

2. phosphofructokinase, EC 2.7.1.11
   ATP + D-fructose 6-phosphate -> ADP + D-fructose 1,6-bisphosphate + H+  (cytoplasm)
   Genes: (Hanpo2_15722 or Hanpo2_16992) or ((Hanpo2_15722 or Hanpo2_16992) and (Hanpo2_15722 or Hanpo2_16992))
   Evidence: PMID 3007939
   KEGG R00756

3. phosphofructokinase (s7p), EC 2.7.1.11
   ATP + sedoheptulose 7-phosphate -> ADP + H+ + sedoheptulose 1,7-bisphosphate  (cytoplasm)
   Genes: (Hanpo2_15722 or Hanpo2_16992) or ((Hanpo2_15722 or Hanpo2_16992) and (Hanpo2_15722 or Hanpo2_16992))
   KEGG R01843

Genes: Hanpo2_25347, Hanpo2_15722, Hanpo2_16992

Subsystem: RNA degradation